GUCY2C: pathway-derived functional interactions
Reactome functional interaction network. Organism: Homo sapiens.

GUCY2C is acted on by [expression control] CEBPA, FOS, JUND, PRDM1, SP1, STAT3, TFAP2A, TFAP2C.
GUCY2C is functionally linked, without direction, to [same complex, shared input] GUCA2A, GUCA2B.
GUCY2C is inhibited by (-) [inhibition] NHERF4.